Class: G protein-coupled receptor

Ligands:
1. Endogenous: (-)-adrenaline (agonist, full agonist; pKi 3.6-5.2; human; PMID 9605427, 36101495)
2. Endogenous: (-)-noradrenaline (agonist, full agonist; pKi 3.5-6.0; human; PMID 9824686, 9605427, 36101495)
3. Approved drug: (-)-adrenaline (agonist, full agonist; pIC50 7.6; human; PMID 36101495)
4. Approved drug: (-)-noradrenaline (agonist, full agonist; pIC50 7.8; human; PMID 36101495)
5. Approved drug: brimonidine (UK14304) (agonist; pIC50 8.4; human; PMID 36101495)
6. Approved drug: brimonidine (UK14304) (agonist, partial agonist; pKi 5.5-8.3; human; PMID 9824686, 9605427, 9760042, 36101495)
7. Approved drug: bromocriptine (agonist; pIC50 8.8; human; PMID 36101495)
8. Approved drug: bromocriptine (agonist; pKi 6.9; human; PMID 36101495)
9. Approved drug: clonidine (agonist; pIC50 8.6; human; PMID 36101495)
10. Approved drug: clonidine (agonist, partial agonist; pKi 6.3-9.5; human; PMID 9824686, 9605427, 9760042, 36101495)
11. Approved drug: dexmedetomidine (agonist, full agonist; pKi 7.5-9.7; human; PMID 9824686, 9605427, 9760042, 9227000, 36101495)
12. Approved drug: dexmedetomidine (agonist, full agonist; pIC50 10.9; human; PMID 36101495)
13. Approved drug: guanabenz (agonist; pIC50 9.0; human; PMID 36101495)
14. Approved drug: guanabenz (agonist; pKi 6.0; human; PMID 36101495)
15. Approved drug: guanfacine (agonist, full agonist; pIC50 8.7; human; PMID 36101495)
16. Approved drug: guanfacine (agonist, full agonist; pKi 5.8-6.5; human; PMID 9605427, 36101495)
17. Approved drug: lofexidine (agonist; pKi 7.2; human; PMID 22341244)
18. Approved drug: moxonidine (agonist; pIC50 7.5; human; PMID 36101495)
19. Approved drug: moxonidine (agonist; pKi 4.6; human; PMID 36101495)
20. Approved drug: oxymetazoline (agonist; pKi 5.0-6.2; human; PMID 9605427, 7996470, 36101495)
21. Approved drug: oxymetazoline (agonist; pIC50 8.8; human; PMID 36101495)
22. Approved drug: pergolide (agonist, partial agonist; pKi 7.5; human; PMID 12388666)
23. Approved drug: tizanidine (agonist; pKi 5.8; human; PMID 36101495)
24. Approved drug: tizanidine (agonist; pIC50 7.8; human; PMID 36101495)
25. Approved drug: xylometazoline (agonist; pKi 5.4; human; PMID 36101495)
26. Approved drug: xylometazoline (agonist; pIC50 8.8; human; PMID 36101495)
27. Approved drug: apomorphine (antagonist; pKi 7.2; human; PMID 12388666)
28. Approved drug: bromocriptine (antagonist; pKi 6.9-7.5; human; PMID 12388666, 35224877)
29. Approved drug: cabergoline (antagonist; pKi 7.1; human; PMID 12388666)
30. Approved drug: chlorpromazine (antagonist; pKi 6.6-8.3; human; PMID 1353247, 7908642, 35224877)
31. Approved drug: lisuride (antagonist; pKi 8.5-9.9; human; PMID 12388666, 35224877)
32. Approved drug: mirtazapine (antagonist; pKi 6.1-6.7; human; PMID 10636247, 35224877)
33. Approved drug: phenoxybenzamine (antagonist; pKi 8.5; human; PMID 1834671)
34. Approved drug: phenoxybenzamine (antagonist; pKi 6.4; human; PMID 35224877)
35. Approved drug: phentolamine (antagonist; pKi 6.7-8.2; human; PMID 12237261, 35732075)
36. Approved drug: prazosin (antagonist; pKi 6.2-7.5; human; PMID 7996470, 1353247, 7908642, 35224877)
37. Approved drug: terguride (antagonist; pKi 9.4; human; PMID 12388666)
38. Approved drug: tolazoline (antagonist, non-selective; pKi 5.5; human; PMID 9605427)
39. Approved drug: yohimbine (antagonist, non-selective; pKi 7.7-8.4; human; PMID 7996470, 1353247, 7908642, 35224877)
40. Approved drug: zotepine (antagonist; pKi 8.2; human; PMID 8935801)
41. (±)-adrenaline (agonist, partial agonist; pKi 5.2-6.2; human; PMID 9605427)
42. [125I]p-iodoclonidine (agonist, partial agonist; pKd 8.1; human; PMID 8930173)
43. detomidine (agonist; pKi 7.2; human; PMID 36101495)
44. detomidine (agonist; pIC50 10.2; human; PMID 36101495)
45. medetomidine (agonist; pKi 7.4; human; PMID 36101495)
46. medetomidine (agonist; pIC50 10.6; human; PMID 36101495)
47. xylazine (agonist; pIC50 7.7; human; PMID 36101495)
48. xylazine (agonist; pKi 5.2-5.7; human; PMID 9605427, 36101495)
49. ARC-239 (antagonist, selective; pKi 6.8-7.7; human; PMID 7996470, 1353247, 7908642, 35224877)
50. BRL44408 (antagonist; pKi 5.4-6.2; human; PMID 7996470, 35224877)
51. JP1302 (antagonist; pKi 5.1; human; PMID 35224877)
52. MK-912 (antagonist; pKi 8.2; human; PMID 35224877)
53. RS79948 (antagonist; pKi 8.6; human; PMID 35224877)
54. RX821002 (antagonist; pKi 7.5-8.7; human; PMID 7996470, 35224877)
55. WB 4101 (antagonist; pKi 6.8-8.4; human; PMID 7996470, 1353247, 7908642, 35224877)
56. [3H]MK-912 (antagonist; pKd 8.9; human; PMID 7996470)
57. [3H]RX821002 (antagonist; pKd 8.0-8.1; human; PMID 8819505, 7908642, 35224877)
58. [3H]rauwolscine (antagonist; pKd 8.1-9.2; human; PMID 8819505, 1353247, 35224877)
59. atipamezole (antagonist; pKi 7.9-8.6; human; PMID 35224877)
60. idazoxan (antagonist; pKi 6.4-7.6; human; PMID 35224877)
61. imiloxan (antagonist, selective; pKi 7.3; rat; PMID 1970500)
62. rauwolscine (antagonist; pKi 8.3; human; PMID 7996470)
63. roxindole (antagonist; pKi 8.3; human; PMID 12388666)
64. spiroxatrine (antagonist; pKi 7.9-8.8; human; PMID 7996470, 35224877)

Target: α2B-adrenoceptor
Family: Adrenoceptors
Genes: human ADRA2B; mouse Adra2b; rat Adra2b